MNXR203432: reaction in the MetaNetX namespace

Reaction: 5,7-dibromo-L-tryptophan + O2 = 5,7-dibromo-indole-3-carbaldehyde + glyoxylate + NH4(+)
Mass and charge balanced.
Compounds:
- 5,7-dibromo-L-tryptophan (MNXM1411925; chebi:231978), C11H10Br2N2O2, charge 0, SMILES [NH3+][C@@H](CC1=CNC2=C1C=C(Br)C=C2Br)C(=O)[O-]
- O2 (MNXM735438; chebi:15379), O2, charge 0, SMILES O=O
- 5,7-dibromo-indole-3-carbaldehyde (MNXM1411927; chebi:231980), C9H5Br2NO, charge 0, SMILES O=CC1=CNC2=C1C=C(Br)C=C2Br
- glyoxylate (MNXM69; chebi:36655), C2HO3, charge -1, SMILES O=CC(=O)[O-]
- NH4(+) (MNXM729302; chebi:28938), H4N, charge 1, SMILES [H][N+]([H])([H])[H]

The same reaction in each source database:
- Rhea 81799: 5,7-dibromo-L-tryptophan + O2 = 5,7-dibromo-indole-3-carbaldehyde + glyoxylate + NH4(+)
